Xenobiotics

Organism: Homo sapiens
Source: Reactome R-HSA-211981; GO: xenobiotic metabolic process (GO:0006805)

Of the 50 microsomal CYPs, 15 act on xenobiotics. They all possess wide substrate specificity to cater for most foreign compounds that find their way into the body.
References, PMID: 16584116, 12369887, 15102545

Part of: Cytochrome P450 - arranged by substrate type
Child pathways:
- Aromatic amines can be N-hydroxylated or N-dealkylated by CYP1A2
- CYP2E1 reactions

Steps (the source gives no order):

(1) O-atom dealkylation of dextromethorphan
Equation: NADPH + O2 + H+ + DEXM → CH2O + NADP+ + H2O + DEXT
Compartment: endoplasmic reticulum lumen
Enzyme or catalyst: Cytochrome P450 (CYP2D6 based) [endoplasmic reticulum membrane], monooxygenase activity
At the beginning of this reaction, 1 molecule of 'H+', 1 molecule of 'Dextromethorphan', 1 molecule of 'Oxygen', and 1 molecule of 'NADPH' are present. At the end of this reaction, 1 molecule of 'NADP+', 1 molecule of 'Dextrorphan', 1 molecule of 'Formaldehyde', and 1 molecule of 'H2O' are present.
This reaction takes place in the 'smooth endoplasmic reticulum' and is mediated by the 'oxygen binding activity' of 'Cytochrome P450 2D6 '.
Where:
  DEXM = dextromethorphan [Guide to Pharmacology:6953]
  CH2O = formaldehyde
  DEXT = dextrorphan [Guide to Pharmacology:9052]
  Cytochrome P450 (CYP2D6 based) = any of CYP2D6, CYP2J2, CYP2C8, CYP2W1, CYP2E1, CYP2C19, CYP2C9

(2) CYP2D6 4-hydroxylates debrisoquine
Equation: DSQ + NADPH + O2 + H+ → NADP+ + H2O + HDBQ
Compartment: endoplasmic reticulum lumen
Enzyme or catalyst: Cytochrome P450 (CYP2D6 based) [endoplasmic reticulum membrane], oxidoreductase activity, acting on paired donors, with incorporation or reduction of molecular oxygen, reduced flavin or flavoprotein as one donor, and incorporation of one atom of oxygen (EC 1.14.14.1)
CYP2D6 (debrisoquine 4-hydroxylase) has a wide substrate specificity and is an important cytochrme P450 in drug metabolism. It has extensive genetic polymorphism (called the debrisoquine/sparteine oxidation polymorphism) that influences its expression and function.The polymorphism is responsible for populations being poor metabolizers (PM) or extensive metabolizers (EM, normal). Approximately 10% of Caucasians and less than 1% of Asians lack the CYP2D6 protein because of two null alleles which do not encode the functional product. Further polymorphisms discovered recently have identified ultrarapid metabolizers (PM) (alleles with multiple gene copies) and intermediate metabolizers (IM) (deficiency in their metabolism capacity) (Zanger UM et al, 2004).
Where:
  DSQ = debrisoquin
  HDBQ = 4-hydroxydebrisoquin
References, PMID: 14618296, 6220203, 7903454

(3) CYP2F1 dehydrogenates 3-methylindole
Equation: 3MI + NADPH + H+ + O2 → 3MEIN + NADP+ + H2O
Compartment: endoplasmic reticulum lumen
Enzyme or catalyst: Cytochrome P450 (CYP2F1 based) [endoplasmic reticulum membrane], monooxygenase activity
3-methylindole (3MI) is a fermentation product of tryptophan. It is usually formed in the rumen of goats and cattle and in the large intestine of humans. CYP2F1 shows the highest activity towards the dehydrogenation of 3MI to form a methylene imine-reactive intermediate.
Where:
  3MI = skatole
  3MEIN = 3-methyleneindolenine
  Cytochrome P450 (CYP2F1 based) = any of CYP2F1, CYP2B6, CYP2C19, CYP2C8, CYP2C9, CYP2S1, CYP2A6, CYP2A13, CYP2A7, CYP2E1, CYP2J2
References, PMID: 10383923

(4) CYP3A7 can 6beta-hydroxylate testosterone
Equation: TES + NADPH + H+ + O2 → NADP+ + H2O + 6BHT
Compartment: endoplasmic reticulum lumen
Enzyme or catalyst: Cytochrome P450 (CYP3A7 based) [endoplasmic reticulum membrane], monooxygenase activity
CYP3A7 is only expressed in fetal liver and not in adults. It has lower biotransformation capability than other members of the CYP3A family such as 3A4 or 3A5 but possesses a similar broad specificity. CYP3A7 plays a major role in fetal steroid hydroxylation, an example being the 6beta-hydroxylation of testosterone.
Where:
  TES = testosterone
  6BHT = 6beta-hydroxytestosterone
  Cytochrome P450 (CYP3A7 based) = any of CYP3A7, CYP3A4, CYP3A5, CYP3A43
References, PMID: 9644715

(5) Cyclophosphamide is 4-hydroxylated by CYP2B6
Equation: NADPH + O2 + H+ + CPM → NADP+ + H2O + HCPM
Compartment: endoplasmic reticulum lumen
Enzyme or catalyst: Cytochrome P450 (CYP2B6 based) [endoplasmic reticulum membrane], monooxygenase activity
Cyclophosphamide (CPA) is an alkylating agent used in cancer chemotherapy and an immunosuppressant. CYP2B6 converts CPA to the active metabolite 4-hydroxy-CPA.
Where:
  CPM = cyclophosphamide hydrate
  HCPM = 4-hydroxycyclophosphamide
  Cytochrome P450 (CYP2B6 based) = any of CYP2B6, CYP2F1, CYP2C8, CYP2C9, CYP2C19, CYP2E1, CYP2A13, CYP2A7, CYP2S1, CYP2J2
References, PMID: 12629583

(6) CYP3A4 can N-demethylate loperamide
Equation: LPAM + NADPH + H+ + O2 → desmethyl loperamide + NADP+ + H2O
Compartment: endoplasmic reticulum lumen
Enzyme or catalyst: Cytochrome P450 (CYPIIIA4 based) [endoplasmic reticulum membrane], monooxygenase activity
The CYP3A family are the most abundantly expressed P450s in human liver, accounting for around 50% of xenobiotic drug metabolism. CYP3A4 is the most abundant member of the family and possesses broad specificity to a range of xenobiotics. Loperamide (LOP), an antidiarrheal, is mainly metabolized to desmethylloperamide (DLOP) through the N-demethylation pathway. This initial N-demethylation is carried out by CYP3A4.
Where:
  LPAM = loperamide
  Cytochrome P450 (CYPIIIA4 based) = any of CYP3A4, CYP3A7, CYP3A5, CYP3A43
References, PMID: 15365656

(7) Coumarin is 7-hydroxylated by CYP2A13
Equation: NADPH + O2 + H+ + COUM → NADP+ + H2O + HCOU
Compartment: endoplasmic reticulum lumen
Enzyme or catalyst: Cytochrome P450 (CYP2A13 based) [endoplasmic reticulum membrane], coumarin 7-hydroxylase activity
CYP2A13 can also 7-hydroxylate coumarin. It shares a 93.5% identity with CYP2A6 in the amino acid sequence but it is only about one-tenth as active as CYP2A6 in catalyzing coumarin 7-hydroxylation.
Where:
  COUM = coumarin
  HCOU = umbelliferone
  Cytochrome P450 (CYP2A13 based) = any of CYP2A13, CYP2A6, CYP2A7, CYP2F1, CYP2B6, CYP2C19, CYP2C9, CYP2C8, CYP2E1, CYP2J2
References, PMID: 15196988

(8) CYP2C8 inactivates paclitaxel by 6alpha-hydroxylation
Equation: NADPH + PTXL + O2 + H+ → NADP+ + H2O + HPTXL
Compartment: endoplasmic reticulum lumen
Enzyme or catalyst: Cytochrome P450 (CYP2C8 based) [endoplasmic reticulum membrane], monooxygenase activity
Paclitaxel (Taxol) is a naturally occurring member of the taxane family of antitumor drugs. It acts by stabilizing microtubules. Paclitaxel is inactivated in human liver by CYP2C8, which catalyzes 6alpha-hydroxylation of paclitaxel.
Where:
  PTXL = paclitaxel
  HPTXL = 6-hydroxypaclitaxel
  Cytochrome P450 (CYP2C8 based) = any of CYP2C8, CYP2B6, CYP2C19, CYP2E1, CYP2C9, CYP2D6, CYP2S1, CYP2F1, CYP2A13, CYP2A7, CYP2C18
References, PMID: 9842986

(9) CYP3A4,5 oxidise AFB1 to AFXBO
Equation: NADPH + O2 + H+ + AFB1 → NADP+ + H2O + AFXBO
Compartment: endoplasmic reticulum lumen
Enzyme or catalyst: Cytochrome P450 (CYP3A5 based) [endoplasmic reticulum membrane], monooxygenase activity
Aflatoxins are produced by the fungal molds Aspergillus flavus and Aspergillus parasiticus. Dietary contamination accounts for adverse health problems including liver cancer therby classifying aflatoxins as Group 1 carcinogens in humans. The B1 form of aflatoxin (AFB1) is especially carcinogenic in a number of species including humans.
AFB1 requires microsomal oxidation to produce epoxides which are the cause of their toxic and carcinogenic effects. In humans, both CYP3A4 and CYP3A5 are able to produce epoxide stereoisomers of AFB1, the most potent being aflatoxin B1 exo-8,9-oxide (AFXBO) (Gallagher et al. 1996).
Where:
  AFB1 = aflatoxin B1
  AFXBO = aflatoxin B1 exo-8,9-epoxide
  Cytochrome P450 (CYP3A5 based) = any of CYP3A5, CYP3A4, CYP3A7, CYP3A43
References, PMID: 8975785, 15454734

(10) Coumarin is 7-hydroxylated by CYP2A6
Equation: NADPH + O2 + H+ + COUM → NADP+ + H2O + HCOU
Compartment: endoplasmic reticulum lumen
Enzyme or catalyst: Cytochrome P450 (CYP2A3 based) [endoplasmic reticulum membrane], coumarin 7-hydroxylase activity
The 7-hydroxylation of coumarin is used as an assay of P450 activity in animal and human liver microsomes. CYP2A6 is the major coumarin 7-hydroxylase in human liver.
Where:
  Cytochrome P450 (CYP2A3 based) = any of CYP2A6, CYP2A7, CYP2A13, CYP2F1, CYP2E1
References, PMID: 15665333

(11) CYP2C19 5-hydroxylates omeprazole
Equation: Losec + NADPH + H+ + O2 → HOMZ + NADP+ + H2O
Compartment: endoplasmic reticulum lumen
Enzyme or catalyst: Cytochrome P450 (CYP2C19 based) [endoplasmic reticulum membrane], monooxygenase activity
Omeprazole is a potent long-acting inhibitor of gastric acid secretion by irreversible binding to the proton pump (H+,K+) ATPase in the gastric parietal cell. CYP2C19 is the major P450 which involved in 5-hydroxylation of omeprazole.
Where:
  Losec = omeprazole
  HOMZ = 5'-hydroxyomeprazole
  Cytochrome P450 (CYP2C19 based) = any of CYP2C19, CYP2C9, CYP2C8, CYP2E1, CYP2F1, CYP2A7, CYP2B6, CYP2S1, CYP2D6, CYP2A13, CYP2C18
References, PMID: 8647857

(12) Ethylene oxidized to Ethylene oxide
Equation: NADPH + C2H4 + O2 + H+ → NADP+ + H2O + EtO
Compartment: endoplasmic reticulum lumen
Enzyme or catalyst: CYP1A1 [endoplasmic reticulum membrane], monooxygenase activity
Positive regulators: AHR:TCDD:ARNT [nucleoplasm]
Inhibited by: AHRR:ARNT [nucleoplasm]
A simple example of epoxidation is the oxidation of an alkene (olefin) to the epoxide (oxirane), catalysed by CYP1A1. Even the simplest of epoxides (ethylene oxide) can react with DNA and amino groups in a protein.
Where:
  C2H4 = ethene
  EtO = oxirane
  AHRR:ARNT = complex of AHRR, ARNT, ARNT2
  ARNT, ARNT2 = any of ARNT, ARNT2
  AHR:TCDD:ARNT = complex of AHR:TCDD, ARNT, ARNT2
  AHR:TCDD = complex of TCDD, AHR
  TCDD = 2,3,7,8-tetrachlorodibenzodioxine
References, PMID: 12464245, 7217086
Leads on, in another pathway, to: MGST trimers conjugate GSH with luminal substrates (in Glutathione conjugation)

(13) CYP2C9 inactivates tolbutamide by 4methyl-hydroxylation
Equation: NADPH + TBM + O2 + H+ → NADP+ + H2O + HTOLB
Compartment: endoplasmic reticulum lumen
Enzyme or catalyst: Cytochrome P450 (CYP2C9 based) [endoplasmic reticulum membrane], monooxygenase activity
Tolbutamide is an oral hypoglycemic agent whose action is terminated by hydroxylation of the tolylsulfonyl methyl moiety. The reaction is catalyzed by CYP2C9.
Where:
  TBM = tolbutamide [Guide to Pharmacology:6848]
  HTOLB = 4-hydroxytolbutamide
  Cytochrome P450 (CYP2C9 based) = any of CYP2C9, CYP2C19, CYP2C8, CYP2E1, CYP2F1, CYP2A7, CYP2B6, CYP2S1, CYP2D6, CYP2A13, CYP2C18
References, PMID: 2025243

(14) CYP2C18 initiates bioactivation of phenytoin by 4-hydroxylation
Equation: NADPH + Phenytoin + O2 + H+ → NADP+ + H2O + HPHT
Compartment: endoplasmic reticulum lumen
Enzyme or catalyst: Cytochrome P450 (CYP2C18 based) [endoplasmic reticulum membrane], monooxygenase activity
Phenytoin is a widely used anti-epileptic drug which can be hydroxylated by several P450s including CYP2C18 to its major metabolite, (5-(4-hydroxyphenyl)-phenylhydantoin (HPPH).
Where:
  HPHT = 4-hydroxyphenytoin
  Cytochrome P450 (CYP2C18 based) = any of CYP2C18, CYP2C8, CYP2S1, CYP2C9, CYP2C19
References, PMID: 16359177

Members (sub-pathways included) (24): AHR, AHRR, ARNT, ARNT2, CYP1A1, CYP1A2, CYP2A13, CYP2A6, CYP2A7, CYP2B6, CYP2C18, CYP2C19, CYP2C8, CYP2C9, CYP2D6, CYP2E1, CYP2F1, CYP2J2, CYP2S1, CYP2W1, CYP3A4, CYP3A43, CYP3A5, CYP3A7